dTDP-beta-D-oliose (cpd09197) in ModelSEED biochemistry

formula C16H24N2O14P2, charge -2, mass 530.0; SMILES Cc1cn([C@H]2C[C@H](O)[C@@H](COP(=O)([O-])OP(=O)([O-])O[C@@H]3C[C@@H](O)[C@@H](O)[C@@H](C)O3)O2)c(=O)[nH]c1=O; InChIKey GLUZBIYLBPDBPE-DKYFYASOSA-L

Synonyms: dTDP-2,6-dideoxy-D-galactose; dTDP-D-oliose; dTDP-alpha-D-oliose

KEGG C12446; MetaCyc CPD-13956

Consumed in:
- Premithramycin A1 + dTDP-beta-D-oliose <=> H+ + dTDP + Premithramycin A2' (rxn04549, EC 2.4.1.-)
- NADP + dTDP-beta-D-oliose <=> NADPH + H+ + dTDP-4-oxo-2,6-dideoxy-alpha-D-glucose (rxn23255, EC 1.1.1.-)